Reaction: diphosphate + H(+) + AMP = ATP + H2O
Mass and charge balanced.
Compounds:
- diphosphate (MNXM11; chebi:33019), HO7P2, charge -3, SMILES [H]OP(=O)([O-])OP(=O)([O-])[O-]
- H(+) (MNXM1; mnx:PROTON), H, charge 1, SMILES [H+]
- AMP (MNXM728294; chebi:456215), C10H12N5O7P, charge -2, SMILES NC1=NC=NC2=C1N=CN2[C@@H]1O[C@H](COP(=O)([O-])[O-])[C@@H](O)[C@H]1O
- ATP (MNXM3; chebi:30616), C10H12N5O13P3, charge -4, SMILES NC1=NC=NC2=C1N=CN2[C@@H]1O[C@H](COP(=O)([O-])OP(=O)([O-])OP(=O)([O-])[O-])[C@@H](O)[C@H]1O
- H2O (WATER; mnx:WATER), H2O, charge 0, SMILES [H]O[H]

The same reaction in each source database:
- BiGG: AMP C10H12N5O7P + H+ + Diphosphate = ATP C10H12N5O13P3 + H2O H2O
- KEGG: ATP + H2O <=> AMP + Diphosphate
- MetaCyc: H2O + ATP => H+ + diphosphate + AMP
- Rhea: ATP + H2O = AMP + diphosphate + H(+)
- SABIO-RK: ATP + H2O = Diphosphate + AMP
- ModelSEED: H2O + ATP = PPi + AMP + 2 H+
- VMH: Water + ATP => h + AMP + Diphosphate

Names: Nucleoside-Triphosphate Diphosphatase; Nucleoside triphosphate pyrophosphorylase (atp); ATP diphosphohydrolase (diphosphate-forming); ATP pyrophosphohydrolase; ATP Pyrophosphatase; ATP diphosphatase; ATP diphosphohydrolase [ambiguous]; ATP pyrophosphatase; ATPase (ambiguous); R00087; adenosine triphosphate pyrophosphatase; atp pyrophosphatase; JM_Cre_165; phosphodiesterase I; nucleotide diphosphatase
EC numbers: 3.1.4.1 (phosphodiesterase I); 3.6.1; 3.6.1.8 (ATP diphosphatase); 3.6.1.9 (nucleotide diphosphatase)
Source identifiers: BiGG HMR_3966, BiGG NTPP6, KEGG R00087, MetaCyc ATP-PYROPHOSPHATASE-RXN, Rhea 14245, SABIO-RK 245, ModelSEED rxn00063, ModelSEED rxn33891, VMH HMR_3966
MetaNetX MNXR145807
